Reaction: Reduced acceptor (MNXM1102419) + NH4(+) (MNXM729302) + a 2-oxo acid = a D-alpha-amino acid (MNXM774) + Acceptor (MNXM8975) + H2O (WATER)
Not balanced or not checked.
Compounds:
- Reduced acceptor (MNXM1102419; keggC:C00030)
- NH4(+) (MNXM729302; chebi:28938), H4N, charge 1, SMILES [H][N+]([H])([H])[H]
- a 2-oxo acid (named as in the source reaction)
- a D-alpha-amino acid (MNXM774; chebi:59871), C2H4NO2*, charge 0, SMILES [*][C@@H]([NH3+])C(=O)[O-]
- Acceptor (MNXM8975; keggC:C00028)
- H2O (WATER; mnx:WATER), H2O, charge 0, SMILES [H]O[H]

The same reaction in each source database:
- KEGG: D-Amino acid + H2O + Acceptor <=> 2-Oxo acid + Ammonia + Reduced acceptor

Names: D-amino-acid:(acceptor) oxidoreductase (deaminating); D-arginine dehydrogenase
EC numbers: 1.4.99.6 (D-arginine dehydrogenase)
Source identifiers: KEGG R07166
MetaNetX MNXR110865
